Organism: Columba livia (Rock dove)

Sub-pathway: L-arginine from L-ornithine and carbamoyl phosphate
Step 3 of 3: Argininosuccinate lyase, gene ASL, UniProt Q01592, EC 4.3.2.1
  2-(N(omega)-L-arginino)succinate = fumarate + L-arginine [RHEA:24020] PMID:1477105
  Function: Delta crystallin, the principal crystallin in embryonic lens, is found only in birds and reptiles. This protein also functions as an enzymatically active argininosuccinate lyase, but it has a low activity.

Pathway: L-arginine biosynthesis (amino-acid biosynthesis) in Columba livia (Rock dove).
